MNXR205178: reaction in the MetaNetX namespace

Reaction: UDP-N-acetyl-alpha-D-galactosamine + globoside = UDP + N-Acetyl-D-galactosaminyl-N-Acetyl-D-galactosaminyl-1,3-D-galactosyl-1,4-D-galactosyl-1,4-D-glucosylceramide
Not balanced or not checked.
Compounds:
- UDP-N-acetyl-alpha-D-galactosamine (MNXM1100890; chebi:67138), C17H25N3O17P2, charge -2, SMILES CC(=O)N[C@H]1[C@@H](OP(=O)([O-])OP(=O)([O-])OC[C@H]2O[C@@H](N3C=CC(=O)NC3=O)[C@H](O)[C@@H]2O)O[C@H](CO)[C@H](O)[C@@H]1O
- globoside (MNXM1560614; vmhM:gbside_hs), C56H102N2O23, charge 0, SMILES CCCCCCCCCCCCC/C=C\[C@@H](O)[C@H](CO[C@@H]1O[C@H](CO)[C@@H](O[C@@H]2O[C@H](CO)[C@H](O[C@H]3O[C@H](CO)[C@H](O)[C@H](O[C@@H]4O[C@H](CO)[C@H](O)[C@H](O)[C@H]4N=C(C)O)[C@H]3O)[C@H](O)[C@H]2O)[C@H](O)C1O)N=C(O)CCCCCCCCCCC
- UDP (MNXM1102128; chebi:58223), C9H11N2O12P2, charge -3, SMILES O=C1C=CN([C@@H]2O[C@H](COP(=O)([O-])OP(=O)([O-])[O-])[C@@H](O)[C@H]2O)C(=O)N1
- N-Acetyl-D-galactosaminyl-N-Acetyl-D-galactosaminyl-1,3-D-galactosyl-1,4-D-galactosyl-1,4-D-glucosylceramide (MNXM1563783; vmhM:M02197), C53H92N3O28*, charge 0, SMILES [*]C(=O)N[C@@H](CO[C@@H]1O[C@H](CO)[C@@H](O[C@@H]2O[C@H](CO)[C@H](O[C@H]3O[C@H](CO)[C@H](O)[C@H](O[C@@H]4O[C@H](CO)[C@H](O)[C@H](O[C@H]5O[C@H](CO)[C@H](O)[C@H](O)[C@H]5NC(C)=O)[C@H]4NC(C)=O)[C@H]3O)[C@H](O)[C@H]2O)[C@H](O)[C@H]1O)[C@H](O)/C=C/CCCCCCCCCCCCC

The same reaction in each source database:
- VMH HMR_0810: globoside + UDP-N-acetyl-D-galactosamine(2-) => h + UDP + N-Acetyl-D-galactosaminyl-N-Acetyl-D-galactosaminyl-1,3-D-galactosyl-1,4-D-galactosyl-1,4-D-glucosylceramide
